2-amino-3-oxoadipic acid (Homo sapiens): relations recorded in Recon X
Pathway Commons derived these pairs by rule from the database's reactions. Any PMIDs belong to those reactions, and may not test the pair.

2-amino-3-oxoadipic acid is produced from 5-aminolevulinic acid [PMID 7592562]; glycine [PMID 7592562]; succinyl-CoA(5-) [PMID 7592562].
2-amino-3-oxoadipic acid is used to produce 5-aminolevulinic acid [PMID 7592562]; glycine [PMID 7592562]; succinyl-CoA(5-) [PMID 7592562].
2-amino-3-oxoadipic acid reacts with coenzyme A(4-) [PMID 7592562].